Causal activity model. Organism: Danio rerio.

1. activity of hmx3a [PMID 33077489]
   is causally upstream of or within otolith development [PMID 33077489]
2. activity of hmx3a [PMID 33077489]
   is causally upstream of or within posterior lateral line neuromast primordium migration [PMID 33077489]
3. activity of hmx3a [PMID 33077489]
   is causally upstream of or within spinal cord development [PMID 33077489]
Other statements:
- hmx3a
- molecular_function
- otolith development
- spinal cord development

Gene products: hmx3a

Model: spinal cord, ear, lateral line development enabled by hmx3a (D. rerio)